lrrc4ca (ZFIN:ZDB-GENE-050522-533)
GO-CAM causal activity model. Organism: Danio rerio.

Annotated activities:
- lrrc4ca has protein binding [physical interaction: PMID 19765300]